Hymai PMID:22723905
GO-CAM causal activity model. Organism: Mus musculus.
Gene products: Hymai

Activities:
1. activity of Hymai [mutant phenotype: PMID 22723905]
   is causally upstream of or within chromatin organization [mutant phenotype: PMID 22723905]
2. activity of Hymai [mutant phenotype: PMID 22723905]
   is causally upstream of or within genomic imprinting [mutant phenotype: PMID 22723905]
Other statements:
- Hymai (located in nucleus) [direct assay: PMID 22723905]